Pathway figure: Metabolic reprogramming of tumor cells
Paper: The role of metabolic reprogramming in liver cancer and its clinical perspectives. Mengxiao Lu, et al. Front Oncol. 2024;14(NA). PMC11602425, F1
Text mining of the figure suggests these Homo sapiens genes: HK2, G6PD, LDHA

Caption: Metabolic reprogramming of tumor cells. Tumor cells actively acquire glucose and other nutrients from the tumor microenvironment, and key metabolic pathways, such as the PPP and lactic acid fermentation, become hyperactivated. Additionally, mitochondrial metabolic reprogramming allows lipids and amino acids to be metabolized through the TCA cycle, generating abundant small-molecule products. These products provide essential substrates and energy to support cell proliferation, migration, invasion, and other malignant behaviors. Metabolic reprogramming in tumor cells encompasses diverse pathways, including glucose, lipid, and amino acid metabolism, enabling them to meet the demands of rapid growth and survival in hostile environments
